MNXR108553: reaction in the MetaNetX namespace

Reaction: 4-hydroxy-8-methoxyquinaldic acid + S-adenosyl-L-homocysteine = S-adenosyl-L-methionine + xanthurenate
Mass and charge balanced.
EC numbers: 2.1.1.-

The same reaction in each source database:
- KEGG R03955: Xanthurenic acid + S-Adenosyl-L-methionine <=> 8-Methoxykynurenate + S-Adenosyl-L-homocysteine
- ModelSEED rxn39437: S-Adenosyl-L-methionine + Xanthurenate = S-Adenosyl-homocysteine + H+ + 8-Methoxykynurenate
